Text mining of the figure suggests these Homo sapiens genes: EPO, TPO, OSM, EGF, JAK2, STAT5A, STAT5B, BAD

Caption: Cytokines, hormones or growth factors that activate Stat5. Cytokines can be grouped based on structural homologies, similar signal transduction pathways and shared receptor chains. The specific example shown refers to definitive erythropoiesis. Self renewal and differentiation of erythroid cells requires functional Epo signaling through its receptor EpoR and Jak2, leading to tyrosine-phosphorylated, transcriptionally active Stat5a and Stat5b proteins. Stat5 molecules involved were found to be dimers and to be attached to the receptor via the N-terminus prior to tyrosine phosphorylation (). Efficient nuclear translocation and transcriptional activation of Stat5 requires tyrosine phosphorylated Stat5 proteins. Unrestrained Stat5 activation is found in the presence of many different transforming tyrosine kinases, which can contribute to diseases such as cancer. In contrast, too little Stat5 activation causes diseases like anemia. Recently, we found that Stat5 molecules also have an important function in the cytoplasm to activate the PI3K-Akt pathway. Stat5 molecules can form dimers, homo- or hetero-tetramers on DNA (so called oligomers), which can induce the formation of DNA loop structures.
Paper: The different functions of Stat5 and chromatin alteration through Stat5 proteins. Jan-Wilhelm Kornfeld, et al. Front Biosci. ;13:6237-6254. PMC2976847, Figure 1
Pathway figure: Cytokines, hormones or growth factors that activate Stat5
